Pentose phosphate pathway in Plasmodium cynomolgi strain B
Subsystem of iAM_Pc455, a genome-scale metabolic model of Plasmodium cynomolgi strain B. It holds 9 reactions and 6 genes.
The model file names no subsystems; reactions are grouped by the subsystem or pathway that their identifiers have in BiGG, VMH, KEGG or MetaCyc, so a group may be only a fragment of its pathway.

reaction | equation | compartment | EC | gene rule | PMID
G6PDH2r: Glucose 6-phosphate dehydrogenase | D-Glucose 6-phosphate + NADP+ <-> 6-phospho-D-glucono-1,5-lactone + H+ + NADPH | cytosol | 1.1.1.363, 1.1.1.49 | PCYB_126150 | -
PGL: 6-phosphogluconolactonase | 6-phospho-D-glucono-1,5-lactone + H2O -> 6-Phospho-D-gluconate + H+ | cytosol | 3.1.1.31 | PCYB_126150 | -
GND: Phosphogluconate dehydrogenase | 6-Phospho-D-gluconate + NADP+ -> CO2 + NADPH + D-Ribulose 5-phosphate | cytosol | 1.1.1.44, 1.1.1.351 | PCYB_126060 | -
RPE: Ribulose 5-phosphate 3-epimerase | D-Ribulose 5-phosphate <-> D-Xylulose 5-phosphate | cytosol | 5.1.3.1 | PCYB_144570 | -
TKT1: Transketolase | Alpha-D-Ribose 5-phosphate + D-Xylulose 5-phosphate <-> Glyceraldehyde 3-phosphate + Sedoheptulose 7-phosphate | cytosol | 2.2.1.1 | PCYB_114610 | -
TALA: Transaldolase | Glyceraldehyde 3-phosphate + Sedoheptulose 7-phosphate <-> D-Erythrose 4-phosphate + D-Fructose 6-phosphate | cytosol | 2.2.1.2 | - | -
TKT2: Transketolase | D-Erythrose 4-phosphate + D-Xylulose 5-phosphate <-> D-Fructose 6-phosphate + Glyceraldehyde 3-phosphate | cytosol | 2.2.1.1 | PCYB_114610 | -
RPI: Ribose-5-phosphate isomerase | Alpha-D-Ribose 5-phosphate <-> D-Ribulose 5-phosphate | cytosol | 5.3.1.6 | PCYB_102710 | -
G6PI: Glucose 6 phosphate isomerase | D-Glucose 6-phosphate -> Beta D glucose 6 phosphate | cytosol | 5.3.1.9, 5.1.3.15 | PCYB_132290 | -

Genes: PCYB_126150, PCYB_132290, PCYB_144570, PCYB_102710, PCYB_114610, PCYB_126060